# Teclozan (USAN/INN)
KEGG drug D06051
Also called: Falmonox (TN)

Properties
Formula: C20H28Cl4N2O4
Exact mass: 500.0803
Mol weight: 502.25

Efficacy
Amebicide

Classification
Anatomical Therapeutic Chemical (ATC) classification > P ANTIPARASITIC PRODUCTS, INSECTICIDES AND REPELLENTS > P01 ANTIPROTOZOALS > P01A AGENTS AGAINST AMOEBIASIS AND OTHER PROTOZOAL DISEASES > P01AC Dichloroacetamide derivatives > P01AC04 Teclozan
Antimicrobials > Antiparasitics > Agents against Amebiasis and other antiprotozoals > Dichloroacetamide derivatives

Comment
Dichloroacetamide derivative
ATC code: P01AC04

Cross-references
CAS: 5560-78-1
PubChem: 47207709
LigandBox: D06051
NIKKAJI: J7.995B
